Automatic matches of the figure's words to Homo sapiens gene names (unchecked): NPW, CRH, NPBWR2, POMC, JUN, MC2R
Automatic matches of the figure's words to Mus musculus gene names (unchecked): Npw, Crh, Pomc, Jun, Mc2r

Caption: The proposed model for NPW activity on the chicken pituitary in regulating adrenocorticotropin (ACTH) secretion. In chicken corticotrophs, hypothalamic corticotropin-releasing hormone (CRH) and arginine vasotocin (AVT) strongly stimulated ACTH secretion via activation of CRHR1 and AVPR coupled to AVPR1A/1B, respectively, which activate the 3′,5′-cyclic adenosine 5′-monophosphate (cAMP)/protein kinase A signaling pathway. As a potential chicken corticotropin-releasing inhibitory factor, hypothalamic NPW was able to inhibit CRH- or AVT-induced ACTH secretion, and this inhibitory action was likely mediated by NPBWR2, whose activation could decrease intracellular cAMP levels induced by CRH and subsequently depress ACTH secretion. The release of ACTH to the adrenal gland cortex stimulated the release of corticosteroid into the blood, which in turn played a negative feedback regulatory role in the release of hormones for the pituitary gland and hypothalamus.
Paper: Evidence for Neuropeptide W Acting as a Physiological Corticotropin-releasing Inhibitory Factor in Male Chickens. Meng Liu, et al. Endocrinology. 2022 Jul;163(7):bqac073. PMC9170129, F10
Pathway figure: Evidence for Neuropeptide W Acting as a Physiological Corticotropin-releasing Inhibitory Factor in Male Chickens
